Pathway figure: Scheme describing potential roles of AOX and COX metabolism in arbuscular mycorrhizal fungi
Paper: A Functional Approach towards Understanding the Role of the Mitochondrial Respiratory Chain in an Endomycorrhizal Symbiosis. Louis Mercy, et al. Front Plant Sci. 2017;8:417. PMC5371606, FIGURE 11
Automatic matches of the figure's words to Homo sapiens gene names (unchecked): COX6B1, COX7B2, COX4I1, COX6A2, COX15, COX5A, COX17, COX6A1, COX4I2, COX5B, COX11, COX6B2, COX8C, COX7A1, COX7A2, COX8A, COX10, COX7B

Caption: Scheme describing potential roles of AOX and COX metabolism in arbuscular mycorrhizal fungi. This scheme was drawn according to the fungal phenotype observed with SHAM and KCN treatments under in vitro and ex vitro assays. Compared to untreated plants and KCN treatment, SHAM decreases arbuscule intensity within mycorrhizal root fragment (a %), with predominance of Paris–type development, while vesicles intensity remains similar to non-treated plants. Compared to SHAM, KCN plants harbored reduced vesicle within root fragment (v %) and hyphal density (H %), but higher arbuscule formation in mycorrhizal root fragments (a %). Note that the inhibitors response on fungal parameters may differ according to specific P concentration. Spore germination is inhibited by ABA, SHAM, and KCN but enhanced by Ga3. We propose that spore germination corresponds likely to a punctual event involving respiratory shift that transfers a dormant state (likely linked with AOX pathway) to an active state (likely linked with COX pathway) allowing the fungus to explore and reach a host plant root (see text in section, Mitochondrial Respiratory Inhibitors Influence Fungal Behavior at Pre-symbiotic Phase). However, the respiratory chain pathway involved in spore formation and size, hyphal diameter, as well as the filling of storage organs and active cytoplasmic flow in AMF remains unknown. We suggest that COX metabolism might be preferentially expressed in these different processes that require energy (suggestions are written in purple).
